HLA-B
Organism: Homo sapiens
Protein name: HLA class I histocompatibility antigen, B alpha chain

Receptors in cell-cell communication lists:
KIR3DL1 (Killer cell immunoglobulin-like receptor 3DL1): listed by CellTalkDB, Cellinker (via LIANA), ConnectomeDB2025, ICELLNET (via LIANA), ICELLNET v2, LIANA consensus, LRdb, NicheNet v1, NicheNet v2, OmniPath ligrecextra, Ramilowski 2015, connectomeDB2020, iTALK; Checkpoint: KIR; plasma membrane ligand; literature supported; stimulation; PMID 11955593, 15580655, 15607823, 8046332, 27045007, 28218747, 17182537, 25480565, 16189514, 25740999, 22020283, 32404419, 24563253, 27649529
LILRB1 (Leukocyte immunoglobulin-like receptor subfamily B member 1): listed by CellTalkDB, Cellinker (via LIANA), ConnectomeDB2025, ICELLNET (via LIANA), ICELLNET v2, LIANA consensus, LRdb, NicheNet v2, OmniPath ligrecextra, Ramilowski 2015, connectomeDB2020, iTALK; HLA recognition; plasma membrane ligand; literature supported; PMID 9285411, 9382880, 12853576, 21270408, 27649529, 16189514, 24018270
KIR3DL2 (Killer cell immunoglobulin-like receptor 3DL2): listed by CellChatDB (via LIANA), CellChatDB v2, CellPhoneDB (via LIANA), CellPhoneDB v5, CellTalkDB, Cellinker (via LIANA), ConnectomeDB2025, ICELLNET v2, LIANA consensus, NicheNet v2, connectomeDB2020; MHC-I signalling; cell-cell contact; Signaling by HLA; ligand-receptor; Checkpoint: KIR; plasma membrane ligand; PMID 28484462, 23440420, 23804219, 17407096, 23857132
KLRD1 (Natural killer cells antigen CD94): listed by CellTalkDB, Cellinker (via LIANA), ConnectomeDB2025, LIANA consensus, LRdb, NicheNet v2, OmniPath ligrecextra, Ramilowski 2015, connectomeDB2020, iTALK; plasma membrane ligand; literature supported; stimulation; PMID 8046333, 16189514, 9295021, 9405670
LILRB2 (Leukocyte immunoglobulin-like receptor subfamily B member 2): listed by CellTalkDB, Cellinker (via LIANA), ConnectomeDB2025, LIANA consensus, LRdb, NicheNet v2, OmniPath ligrecextra, Ramilowski 2015, connectomeDB2020, iTALK; plasma membrane ligand; literature supported; PMID 12853576, 9531263, 21270408, 27649529, 24018270
KIR2DL3 (Killer cell immunoglobulin-like receptor 2DL3): listed by CellTalkDB, ConnectomeDB2025, LIANA consensus, LRdb, NicheNet v2, OmniPath ligrecextra, Ramilowski 2015, connectomeDB2020, iTALK; plasma membrane ligand; putative; stimulation; PMID 28514659, 7931060, 8760827, 19858347
CANX (Calnexin): listed by CellTalkDB, LRdb, OmniPath ligrecextra, Ramilowski 2015, connectomeDB2020, iTALK; plasma membrane ligand; literature supported; PMID 7876141
CD3D (T-cell surface glycoprotein CD3 delta chain): listed by CellTalkDB, LIANA consensus, LRdb, OmniPath ligrecextra, Ramilowski 2015, iTALK; putative; PMID 32196115
CD8A (T-cell surface glycoprotein CD8 alpha chain): listed by CellChatDB (via LIANA), CellChatDB v2, ConnectomeDB2025, LIANA consensus, NicheNet v2, OmniPath ligrecextra; MHC-I signalling; cell-cell contact; KEGG: hsa04514; stimulation; PMID 10809759, 29741477, 9331948, 12853576
CD3G (T-cell surface glycoprotein CD3 gamma chain): listed by CellTalkDB, LRdb, OmniPath ligrecextra, Ramilowski 2015, iTALK; putative; PMID 32196115
CD8B (T-cell surface glycoprotein CD8 beta chain): listed by CellChatDB (via LIANA), CellChatDB v2, LIANA consensus, OmniPath ligrecextra; MHC-I signalling; cell-cell contact; KEGG: hsa04514; stimulation
CD8B2 (T-cell surface glycoprotein CD8 beta-2 chain): listed by CellChatDB (via LIANA), CellChatDB v2, LIANA consensus, OmniPath ligrecextra; MHC-I signalling; cell-cell contact; KEGG: hsa04514
KIR3DS1 (Killer cell immunoglobulin-like receptor 3DS1): listed by ConnectomeDB2025, ICELLNET v2; HLA recognition: KIR; PMID 28603523, 21804024
LILRA1 (Leukocyte immunoglobulin-like receptor subfamily A member 1): listed by CellTalkDB, LIANA consensus; PMID 19230061
KIR2DL1 (Killer cell immunoglobulin-like receptor 2DL1): listed by Cellinker (via LIANA)
SIGLEC10 (Sialic acid-binding Ig-like lectin 10): listed by Cellinker (via LIANA)